Relations of Homo sapiens ST3GAL5-AS1 in Comparative Toxicogenomics Database, through Pathway Commons

ST3GAL5-AS1 is affected by S-(1,2-dichlorovinyl)-L-cysteine [PMID 35811015]; lipopolysaccharide [PMID 35811015].